PEX19-2, peroxin 19-2 (Arabidopsis thaliana)
============================================

Lipid-related gene in the LIPID MAPS Proteome Database (LMP010765). Gene ID 831621. UniProt Q94EI3.

Function: Contributes to morphology determination of peroxisomes, but not to import of peroxisomal matrix proteins. Required for proper post-translational import and stabilization of peroxisomal membrane proteins (PMPs). Acts as a cytosolic import receptor for PMPs and delivers them to the docking factor PEX3 at the peroxisomal membrane for subsequent insertion into the membrane. Acts as a chaperone in stabilizing or maintaining PMPs in the lipid bilayer. {ECO:0000269 PubMed:16923726, ECO:0000269 PubMed:17478547}.
Ptm: May be farnesylated. {ECO:0000250}.
Similarity: Belongs to the peroxin-19 family. {ECO:0000305}.
Subcellular Location: Cytoplasm {ECO:0000269 PubMed:16923726}. Peroxisome membrane {ECO:0000250}; Lipid-anchor {ECO:0000250}. Note=Predominantly cytoplasmic.
Subunit: Dimer. Interacts with PEX10 (via C-terminus) (By similarity). {ECO:0000250}.
Tissue Specificity: Expressed in roots, leaves, flowers, siliques and stems. Highest expression in roots and leaves. {ECO:0000269 PubMed:16923726}.
KEGG pathways: Peroxisome
Reactome pathways: ABC-family proteins mediated transport; ABCA transporters in lipid homeostasis
GO process: peroxisome organization (IMP); protein transport (IEA)
GO component: cytosol (IDA); membrane (IEA); peroxisome (IEA)